Caption: Note that IPC/HPC may block the biochemical cascades that cause brain injury following cerebral ischemia by improving CBF through PKC activation and adenosine transporter inhibition, inhibiting apoptosis through the PI3-kinase/Akt pathway, protecting BBB by diminishing MMP-9 and increasing SphK2, stimulating DOR signaling and thus regulating survival and death signals, inhibiting glutamate toxicity and maintaining ionic homeostasis, attenuating acute inflammatory processes though the PKC/ERK pathway, inhibiting mitochondrial cell death signaling through the AKT/PKC/MAPK/ERK pathway increasing autophagy.
Paper: Non-pharmaceutical therapies for stroke: Mechanisms and clinical implications. Fan Chen, et al. Prog Neurobiol. ;0:246-269. PMC3969942, Fig 2
Pathway figure: Non-pharmaceutical therapies for stroke: Mechanisms and clinical implications
